Reaction: morphinone (MNXM732894) = oripavine (MNXM737665)
Not balanced or not checked.
Compounds:
- morphinone (MNXM732894; chebi:57728), C17H18NO3, charge 1, SMILES C[NH+]1CC[C@]23C4=C5O[C@H]2C(=O)C=C[C@H]3[C@H]1CC4=CC=C5O
- oripavine (MNXM737665; chebi:194499), C18H20NO3, charge 1, SMILES COC1=CC=C2[C@H]3CC4=CC=C(O)C5=C4[C@@]2(CC[NH+]3C)[C@H]1O5

The same reaction in each source database:
- ModelSEED: Morphinone = Oripavine

Names: Oripavine,2-oxoglutarate:oxygen oxidoreductase (6-O-demethylating); R03698; thebaine 6-O-demethylase
EC numbers: 1.14.11.31 (thebaine 6-O-demethylase)
Source identifiers: ModelSEED rxn02627
MetaNetX MNXR134378
